# HTR3A (5-hydroxytryptamine receptor 3A)

Organism: Homo sapiens
Source: PhosphoSitePlus regulatory sites

Modified sites with a known effect (1):
- T369 phosphorylation: TSQRPPAtSQATKTD | domain Neur_chan_memb | function: receptor desensitization, inhibited | PMID 23740249

Protein type: Channel, cation; Channel, ligand-gated; Membrane protein, integral; Membrane protein, multi-pass; Transporter, ion channel
UniProt: P46098
